Organism: Escherichia coli (strain SE11)

Sub-pathway: L-glutamate 5-semialdehyde from L-glutamate
Step 1 of 2: Glutamate 5-kinase, gene proB (ECSE_0262), UniProt B6I022, EC 2.7.2.11
  L-glutamate + ATP = L-glutamyl 5-phosphate + ADP [RHEA:14877]
  Location: Cytoplasm
  Evidence for the pathway: by sequence model
Step 2 of 2: Gamma-glutamyl phosphate reductase, gene proA (ECSE_0263), UniProt B6I023, EC 1.2.1.41
  L-glutamate 5-semialdehyde + phosphate + NADP(+) = L-glutamyl 5-phosphate + NADPH + H(+) [RHEA:19541]
  Location: Cytoplasm
  Evidence for the pathway: by sequence model

Pathway: L-proline biosynthesis (amino-acid biosynthesis) in Escherichia coli (strain SE11).
